Protein: Arhgef6 (Rac/Cdc42 guanine nucleotide exchange factor 6)
Species: Mus musculus
Database: PhosphoSitePlus regulatory sites
Protein type: GEF; GEF, Rac/Rho; Motility/polarity/chemotaxis
UniProt: Q8K4I3

Modified sites with a known effect (1):
- S13 phosphorylation: RLVTWLIsLGVLESP | domain CH | function: molecular association, regulation; enzymatic activity, induced | process: cell cycle regulation; carcinogenesis, induced; cell motility, induced; cell growth, induced; signaling pathway regulation | protein binding: kindlin-2 (induced) | note: induces Rac 1 activity and MAPK signaling | PMID 34321603
